# EPO-EPOR complex

Organism: Homo sapiens

## Subunits
Erythropoietin (EPO, UniProt P01588). Erythropoietin is the principal hormone involved in the regulation of erythrocyte differentiation and the maintenance of a physiological level of circulating erythrocyte mass.
Erythropoietin receptor (EPOR, UniProt P19235). Receptor for erythropoietin. Mediates erythropoietin-induced erythroblast proliferation and differentiation. Upon EPO stimulation, EPOR dimerizes triggering the JAK2/STAT5 signaling cascade. In some cell types, can also activate STAT1 and STAT3. May also activate the LYN tyrosine kinase.